One subsystem of iCstrKCNa01FB23 (BioModels MODEL2304270005), a genome-scale metabolic model of Corynebacterium striatum: 55 reactions and 73 genes.

1. Aldehyde dehydrogenase  formaldehyde  NAD, EC 1.2.1.46
   Formaldehyde + H2O + Nicotinamide adenine dinucleotide -> Formate + 2 H+ + Nicotinamide adenine dinucleotide - reduced  (cytosol)
   Genes: WP_086891518 or WP_086892196

2. Formate dehydrogenase, EC 1.2.1.2
   Formate + Nicotinamide adenine dinucleotide -> CO2 + Nicotinamide adenine dinucleotide - reduced  (cytosol)
   Genes: WP_086891654 or WP_086892071

3. Formate-tetrahydrofolate ligase, EC 6.3.4.3
   ATP + Formate + 5,6,7,8-Tetrahydrofolate -> 10-Formyltetrahydrofolate + ADP + Phosphate  (cytosol)
   Genes: WP_086891399

4. Methenyltetrahydrofolate cyclohydrolase, EC 3.5.4.9
   H2O + 5,10-Methenyltetrahydrofolate <-> 10-Formyltetrahydrofolate + H+  (cytosol)
   Genes: WP_086891399 or WP_086892001

5. Fumarase, EC 4.2.1.2
   Fumarate + H2O <-> L-Malate  (cytosol)
   Genes: WP_086891679

6. Malate dehydrogenase, EC 1.1.1.37
   L-Malate + Nicotinamide adenine dinucleotide <-> H+ + Nicotinamide adenine dinucleotide - reduced + Oxaloacetate  (cytosol)
   Genes: WP_086890518 or WP_086890870

7. Aspartate transaminase, EC 2.6.1.1
   2-Oxoglutarate + L-Aspartate <-> L-Glutamate + Oxaloacetate  (cytosol)
   Genes: WP_086890622 or WP_086891642 or WP_086891994

8. L-alanine transaminase, EC 2.6.1.2
   2-Oxoglutarate + L-Alanine <-> L-Glutamate + Pyruvate  (cytosol)
   Genes: WP_086891642

9. Phosphoserine transaminase, EC 2.6.1.52
   3-Phosphohydroxypyruvate + L-Glutamate -> 2-Oxoglutarate + O-Phospho-L-serine  (cytosol)
   Genes: WP_086891783

10. Isocitrate dehydrogenase (NAD), EC 1.1.1.41
   Isocitrate + Nicotinamide adenine dinucleotide <-> 2-Oxoglutarate + CO2 + Nicotinamide adenine dinucleotide - reduced  (cytosol)

11. Isocitrate dehydrogenase (NADP), EC 1.1.1.42
   Isocitrate + Nicotinamide adenine dinucleotide phosphate <-> 2-Oxoglutarate + CO2 + Nicotinamide adenine dinucleotide phosphate - reduced  (cytosol)
   Genes: WP_086891984

12. Phosphoserine phosphatase (L-serine), EC 3.1.3.3
   H2O + O-Phospho-L-serine -> Phosphate + L-Serine  (cytosol)
   Genes: WP_005531569 or WP_086892141 or WP_086892350

13. Glycine hydroxymethyltransferase, reversible, EC 2.1.2.1
   L-Serine + 5,6,7,8-Tetrahydrofolate <-> Glycine + H2O + 5,10-Methylenetetrahydrofolate  (cytosol)
   Genes: WP_086891688

14. Methylenetetrahydrofolate dehydrogenase (NADP), EC 1.5.1.5
   5,10-Methylenetetrahydrofolate + Nicotinamide adenine dinucleotide phosphate <-> 5,10-Methenyltetrahydrofolate + Nicotinamide adenine dinucleotide phosphate - reduced  (cytosol)
   Genes: WP_086892001

15. Serine O-acetyltransferase, EC 2.3.1.30
   Acetyl-CoA + L-Serine <-> O-Acetyl-L-serine + Coenzyme A  (cytosol)
   Genes: WP_086890779 or WP_086891425

16. Cysteine synthase, EC 2.5.1.65
   O-Acetyl-L-serine + Hydrogen sulfide -> Acetate + L-Cysteine  (cytosol)
   Genes: WP_086890780

17. Acetate kinase, EC 2.7.2.15
   Acetate + ATP <-> Acetyl phosphate + ADP  (cytosol)
   Genes: WP_086890658 or WP_086890663

18. Phosphotransacetylase, EC 2.3.1.8
   Acetyl-CoA + Phosphate <-> Acetyl phosphate + Coenzyme A  (cytosol)
   Genes: WP_086890662

19. Succinyl-CoA:acetate CoA transferase, EC 2.8.3.18
   Acetate + Succinyl-CoA <-> Acetyl-CoA + Succinate  (cytosol)
   Genes: WP_086890773

20. Acetyl-CoA C-acetyltransferase, EC 2.3.1.9
   2 Acetyl-CoA <-> Acetoacetyl-CoA + Coenzyme A  (cytosol)
   Genes: WP_086890533 or WP_086890755 or WP_086891914

21. 3-hydroxyacyl-CoA dehydrogenase (acetoacetyl-CoA), EC 1.1.1.35
   Acetoacetyl-CoA + H+ + Nicotinamide adenine dinucleotide - reduced <-> (S)-3-Hydroxybutanoyl-CoA + Nicotinamide adenine dinucleotide  (cytosol)
   Genes: WP_049146698

22. 3-hydroxyacyl-CoA dehydratase (3-hydroxybutanoyl-CoA), EC 4.2.1.55
   (S)-3-Hydroxybutanoyl-CoA <-> Crotonoyl-CoA + H2O  (cytosol)
   Genes: WP_049146700 or WP_049146705 or WP_086890687

23. 3-ketoacyl-CoA thiolase, EC 2.3.1.9
   Acetoacetyl-CoA + Coenzyme A -> 2 Acetyl-CoA  (cytosol)
   Genes: WP_086890755

24. Acetyl-CoA carboxylase, EC 6.4.1.2
   Acetyl-CoA + ATP + Bicarbonate -> ADP + H+ + Malonyl-CoA + Phosphate  (cytosol)
   Genes: WP_086890604 or WP_086891945

25. Citrate synthase, EC 2.3.3.3
   Acetyl-CoA + H2O + Oxaloacetate -> Citrate + Coenzyme A + H+  (cytosol)
   Genes: WP_086891782 or WP_086891961

26. Aconitase, EC 4.2.1.3
   Citrate <-> Isocitrate  (cytosol)
   Genes: WP_086891417

27. Succinyl-CoA synthetase (ADP-forming), EC 6.2.1.5
   ATP + Coenzyme A + Succinate <-> ADP + Phosphate + Succinyl-CoA  (cytosol)
   Genes: WP_086890455 and WP_086890456

28. Succinyl-coA reductase (NADPH), EC 1.2.1.76
   H+ + Nicotinamide adenine dinucleotide phosphate - reduced + Succinyl-CoA <-> Coenzyme A + Nicotinamide adenine dinucleotide phosphate + Succinic semialdehyde  (cytosol)
   Genes: WP_086890505

29. Gamma-hydroxybutyrate dehydrogenase (NADH), EC 1.1.1.61
   H+ + Nicotinamide adenine dinucleotide - reduced + Succinic semialdehyde <-> Gamma-hydroxybutyrate + Nicotinamide adenine dinucleotide  (cytosol)

30. Gamma-hydroxybutyrate dehydrogenase (NADPH), EC 1.1.1.-, 1.1.1.
   H+ + Nicotinamide adenine dinucleotide phosphate - reduced + Succinic semialdehyde <-> Gamma-hydroxybutyrate + Nicotinamide adenine dinucleotide phosphate  (cytosol)
   Genes: WP_086892125

31. Pyruvate carboxylase, EC 6.4.1.1
   ATP + Bicarbonate + Pyruvate -> ADP + H+ + Oxaloacetate + Phosphate  (cytosol)
   Genes: WP_086891262 or WP_086891954

32. Phosphoenolpyruvate carboxykinase, EC 4.1.1.49
   ATP + Oxaloacetate -> ADP + CO2 + Phosphoenolpyruvate  (cytosol)
   Genes: WP_086890610

33. Enolase, EC 4.2.1.11
   D-Glycerate 2-phosphate <-> H2O + Phosphoenolpyruvate  (cytosol)
   Genes: WP_086891700

34. Phosphoenolpyruvate carboxylase, EC 4.1.1.31
   CO2 + H2O + Phosphoenolpyruvate -> H+ + Oxaloacetate + Phosphate  (cytosol)
   Genes: WP_086891991

35. Pyruvate kinase, EC 2.7.1.40
   ADP + H+ + Phosphoenolpyruvate -> ATP + Pyruvate  (cytosol)
   Genes: WP_086892003 or WP_086892379

36. Pyruvate dehydrogenase, EC 2.3.1.12
   Coenzyme A + Nicotinamide adenine dinucleotide + Pyruvate -> Acetyl-CoA + CO2 + Nicotinamide adenine dinucleotide - reduced  (cytosol)
   Genes: (WP_086890992 and WP_086891030) or (WP_086890992 and WP_086891030 and WP_086892188)

37. Glycolate oxidase, EC 1.1.3.15
   Glycolate + O2 -> Glyoxylate + Hydrogen peroxide  (cytosol)
   Genes: WP_086891611

38. Gluconokinase, EC 2.7.1.12
   ATP + D-Gluconate -> 6-Phospho-D-gluconate + ADP + H+  (cytosol)
   Genes: WP_086892472

39. Phosphogluconate dehydrogenase, EC 1.1.1.44
   6-Phospho-D-gluconate + Nicotinamide adenine dinucleotide phosphate -> CO2 + Nicotinamide adenine dinucleotide phosphate - reduced + D-Ribulose 5-phosphate  (cytosol)
   Genes: WP_086891372

40. Ribulose 5-phosphate 3-epimerase, EC 5.1.3.1
   D-Ribulose 5-phosphate <-> D-Xylulose 5-phosphate  (cytosol)
   Genes: WP_086891453

41. Transketolase, EC 2.2.1.1
   D-Erythrose 4-phosphate + D-Xylulose 5-phosphate <-> D-Fructose 6-phosphate + Glyceraldehyde 3-phosphate  (cytosol)
   Genes: WP_086891438

42. Phosphofructokinase, EC 2.7.1.11
   ATP + D-Fructose 6-phosphate -> ADP + D-Fructose 1,6-bisphosphate + H+  (cytosol)
   Genes: WP_086891521

43. Fructose-bisphosphate aldolase, EC 4.1.2.13
   D-Fructose 1,6-bisphosphate <-> Dihydroxyacetone phosphate + Glyceraldehyde 3-phosphate  (cytosol)
   Genes: WP_086890654

44. Triose-phosphate isomerase, EC 5.3.1.1
   Dihydroxyacetone phosphate <-> Glyceraldehyde 3-phosphate  (cytosol)
   Genes: WP_046645945

45. Glyceraldehyde-3-phosphate dehydrogenase, EC 1.2.1.59
   Glyceraldehyde 3-phosphate + Nicotinamide adenine dinucleotide + Phosphate <-> 3-Phospho-D-glyceroyl phosphate + H+ + Nicotinamide adenine dinucleotide - reduced  (cytosol)
   Genes: WP_086891444 or WP_086891717

46. Phosphoglycerate kinase, EC 2.7.2.3
   3-Phospho-D-glycerate + ATP <-> 3-Phospho-D-glyceroyl phosphate + ADP  (cytosol)
   Genes: WP_086891443

47. Fructose-bisphosphatase, EC 3.1.3.11
   D-Fructose 1,6-bisphosphate + H2O -> D-Fructose 6-phosphate + Phosphate  (cytosol)
   Genes: WP_086891678 or WP_086891811

48. Hydroxypyruvate reductase (NADH), EC 1.1.1.81
   H+ + Hydroxypyruvate + Nicotinamide adenine dinucleotide - reduced -> (R)-Glycerate + Nicotinamide adenine dinucleotide  (cytosol)
   Genes: WP_086890889

49. Glycerate kinase, EC 2.7.1.31
   ATP + (R)-Glycerate -> 3-Phospho-D-glycerate + ADP + H+  (cytosol)
   Genes: WP_086891114

50. Phosphoglycerate dehydrogenase, EC 1.1.1.95
   3-Phospho-D-glycerate + Nicotinamide adenine dinucleotide -> 3-Phosphohydroxypyruvate + H+ + Nicotinamide adenine dinucleotide - reduced  (cytosol)
   Genes: WP_086891503

51. Phosphoglycerate mutase, EC 5.4.2.12
   D-Glycerate 2-phosphate <-> 3-Phospho-D-glycerate  (cytosol)
   Genes: WP_086890577 or WP_086892122 or WP_086892498

52. Phosphoglycerate mutase, EC 5.4.2.12
   3-Phospho-D-glycerate <-> D-Glycerate 2-phosphate  (cytosol)
   Genes: WP_086890896

53. Glycerate kinase, EC 2.7.1.31
   ATP + (R)-Glycerate -> D-Glycerate 2-phosphate + ADP + H+  (cytosol)
   Genes: WP_086891114

54. 6-phosphogluconolactonase, EC 3.1.1.31
   6-phospho-D-glucono-1,5-lactone + H2O -> 6-Phospho-D-gluconate + H+  (cytosol)
   Genes: WP_086891442

55. Propionyl-CoA carboxylase, EC 6.4.1.3
   ATP + Bicarbonate + Propanoyl-CoA -> ADP + H+ + (S)-Methylmalonyl-CoA + Phosphate  (cytosol)
   Genes: WP_086890604 or WP_086891952

Genes: WP_086890533, WP_086890755, WP_086891914, WP_086890604, WP_086891945, WP_086890658, WP_086890663, WP_086891417, WP_086891642, WP_086891518, WP_086892196, WP_086890622, WP_086891994, WP_086891782, WP_086891961, WP_086890780, WP_049146700, WP_049146705, WP_086890687, WP_086891700, WP_086890654, WP_086891678, WP_086891811, WP_086891654, WP_086892071, WP_086891399, WP_086891679, WP_086891444, WP_086891717, WP_086892125, WP_086891688, WP_086891114, WP_086891611, WP_086891372, WP_086892472, WP_049146698, WP_086890889, WP_086891984, WP_086890518, WP_086890870, WP_086892001, WP_086891262, WP_086891954, WP_086890992, WP_086891030, WP_086892188, WP_086891521, WP_086891503, WP_086891443, WP_086891442, WP_086890577, WP_086892122, WP_086892498, WP_086890896, WP_086891991, WP_086890610, WP_086891952, WP_086891783, WP_005531569, WP_086892141, WP_086892350, WP_086890662, WP_086892003, WP_086892379, WP_086891453, WP_086890779, WP_086891425, WP_086890505, WP_086890773, WP_086890455, WP_086890456, WP_086891438, WP_046645945

Subsystem: Carbon metabolism